PA2G4
Organism: Homo sapiens

Complexes listed under this subunit:
1. PA2G4 x3 [PDB; PDB:6wm8]
2. HNF4A x16, PA2G4 x4 [PDB; PDB:6cht]